EC 1.2.1.49, 2-oxoaldehyde dehydrogenase (NADP+) (SABIO-RK enzyme)
Other names: 2-oxoaldehyde:NADP+ 2-oxidoreductase; alpha-ketoaldehyde dehydrogenase; methylglyoxal dehydrogenase; NADP+-linked alpha-ketoaldehyde dehydrogenase; 2-ketoaldehyde dehydrogenase; NADP+-dependent alpha-ketoaldehyde dehydrogenase; 2-oxoaldehyde dehydrogenase (NADP+)
Class: Oxidoreductases > Acting on the aldehyde or oxo group of donors > With NAD(+) or NADP(+) as acceptor

Reactions measured:
- H2O + NADP+ + 2-Oxoaldehyde <-> H+ + NADPH + 2-Oxo acid
- H2O + NADP+ + Methylglyoxal <-> Pyruvate + H+ + NADPH
- NADP+ + L-Lactaldehyde <-> H+ + NADPH + Methylglyoxal
- H2O + NADP+ + Glyoxal <-> H+ + NADPH + Glyoxylate
- H2O + NADP+ + Hydroxypyruvaldehyde <-> H+ + NADPH + 3-Hydroxypyruvate
- H2O + NADP+ + Phenylglyoxal <-> H+ + NADPH + alpha-Oxo-benzeneacetic acid
- H2O + NADP+ + 2-Keto-3-deoxy-D-glucose <-> H+ + NADPH + 2-Dehydro-3-deoxy-D-gluconate